icosapentaenoate biosynthesis VI (fungi) (MetaCyc pathway)

2 reactions in ModelSEED biochemistry, ordered through shared intermediates.

1. O2 + Arachidonate + Donor-H2 <=> 2 H2O + Eicosapentaenoic acid + Acceptor
  RXN-12755.c, rxn23158
2. O2 + 2 H+ + 2 FERROCYTOCHROME-B5 + CPD-17284 <=> 2 H2O + 2 FERRICYTOCHROME-B5 + CPD-17282
  arachidonate delta17 desaturase, rxn41022

Classes: Icosapentaenoate Biosynthesis; Polyunsaturated Fatty Acid Biosynthesis; Unsaturated Fatty Acid Biosynthesis; Fatty Acid Biosynthesis; Fatty Acid and Lipid Biosynthesis